# RNF40
Type: protein
Organism: Homo sapiens
Identifier: O75150
Protein name: E3 ubiquitin-protein ligase BRE1B

Curated causal relations that act on it:
- ATM (Serine-protein kinase ATM) up-regulates RNF40 by phosphorylation.
  Evidence (PMID 21763684; Homo sapiens): E3 ubiquitin ligase, a heterodimeric complex of the ringfinger rfn20/rfn40 is phosphorylated by atm.
- ATM (Serine-protein kinase ATM) up-regulates the activity of RNF40 by phosphorylation at Ser114 (ALLRCHEsQGELSSA).
  Evidence (PMID 21362549; Homo sapiens, HEK-293 cell): ATM-Mediated Phosphorylation of RNF20 and RNF40 in Response to DNA Damage and Its Requirement for Damage-Induced H2B Monoubiquitylation
- Ub:E2 (complex: E2 conjugating enzyme, Ubiquitin) up-regulates the activity of RNF40 by ubiquitination.
  Evidence (PMID 34199813; Homo sapiens): The ubiquitination process is mediated sequentially by three classes of enzymes consisting of a Ub-activating enzyme E1, a Ub-conjugating enzyme E2, and a Ub ligase E3. Ub is first activated by E1 in an adenosine 5′-triphosphate (ATP)-dependent manner t